Apolipoprotein E (gene APOE, UniProt A7YWR0, BMDBP02133, locus 18q24)

Organism: Bos taurus
Type: enzyme
General function: Cell cycle control, cell division, chromosome partitioning

Associated metabolites:
Cholesterol